Curated chemical-gene interactions, Comparative Toxicogenomics Database
Organism: Mus musculus

The compound results in decreased expression of protein:
- Scgb1a1 (PMID 34634286)

Effects on cell and tissue processes:
- the compound results in decreased lung development, in Lung (PMID 34634286)
- the compound results in increased positive regulation of collagen biosynthetic process, in Lung (PMID 34634286)

Compound: calcium arsenate (MeSH C045817)
